Betaine biosynthesis via choline pathway in Rhizobium johnstonii (strain DSM 114642 / LMG 32736 / 3841) (Rhizobium leguminosarum bv. viciae)

Class: Amine and polyamine biosynthesis

Sub-pathway: betaine aldehyde from choline (cytochrome c reductase route)
Step 1 of 1: Oxygen-dependent choline dehydrogenase, gene betA (RL1270), UniProt Q1MJU4, EC 1.1.99.1, 1.2.1.8
  choline + A = betaine aldehyde + AH2 [RHEA:17433]
  betaine aldehyde + NAD(+) + H2O = glycine betaine + NADH + 2 H(+) [RHEA:15305]
  Cofactors: FAD
  Function: Involved in the biosynthesis of the osmoprotectant glycine betaine. Catalyzes the oxidation of choline to betaine aldehyde and betaine aldehyde to glycine betaine at the same rate.
  Evidence for the pathway: by sequence model

Sub-pathway: betaine from betaine aldehyde
Step 1 of 1: Betaine aldehyde dehydrogenase, gene betB (RL1271), UniProt Q1MJU3, EC 1.2.1.8
  betaine aldehyde + NAD(+) + H2O => glycine betaine + NADH + 2 H(+) [RHEA:15305]
  Cofactors: K(+)
  Function: Involved in the biosynthesis of the osmoprotectant glycine betaine. Catalyzes the irreversible oxidation of betaine aldehyde to the corresponding acid.
  Evidence for the pathway: by sequence model
